Drug: Praliciguat (USAN/INN)
KEGG drug D11274

Properties:
  Formula: C21H14F8N6O2
  Exact mass: 534.1050
  Mol weight: 534.36

Efficacy:
  Vasodilator, Guanylate cyclase activator

Targets:
  GUCY1A
  GUCY1B

Pathways of the targets:
  Vascular smooth muscle contraction (hsa04270)
  Platelet activation (hsa04611)

Class:
  Cardiovascular agent
  DG03006  Guanylate cyclase activator

Classification:
  Drug groups > Cardiovascular agent > DG03006  Guanylate cyclase activator
  Target-based classification of drugs > Enzymes > Lyases (EC4) > Phosphorus-oxygen lyases > GUCY1A
  Target-based classification of drugs > Enzymes > Lyases (EC4) > Phosphorus-oxygen lyases > GUCY1B

Comment:
  Treatment of cardiovascular conditions

Cross-references:
  CAS: 1628730-49-3
  PubChem: 384585252
